Left side:
- 2-hydroxy-6-oxocyclohexane-1-carbonyl-CoA [2-hydroxy-6-oxocyclohexane-1-carbonyl-CoA(4−)]: CHEBI:76527; formula C28H40N7O19P3S, charge -4; SMILES CC(C)(COP(=O)([O-])OP(=O)([O-])OC[C@H]1O[C@@H](n2cnc3c(N)ncnc32)[C@H](O)[C@@H]1OP(=O)([O-])[O-])[C@@H](O)C(=O)NCCC(=O)NCCSC(=O)C1C(=O)CCCC1O
- H2O [water]: CHEBI:15377; formula H2O, charge 0; SMILES O
Right side:
- 3-hydroxy-6-carboxyhexanoyl-CoA [3-hydroxypimeloyl-CoA(5−)]: CHEBI:57343; formula C28H41N7O20P3S, charge -5; SMILES CC(C)(COP(=O)([O-])OP(=O)([O-])OC[C@H]1O[C@@H](n2cnc3c(N)ncnc32)[C@H](O)[C@@H]1OP(=O)([O-])[O-])[C@@H](O)C(=O)NCCC(=O)NCCSC(=O)CC(O)CCCC(=O)[O-]
- H(+) [hydron]: CHEBI:15378; formula H, charge 1; SMILES [H+]
Reaction SMILES (left to right): CC(C)(COP(=O)([O-])OP(=O)([O-])OC[C@H]1O[C@@H](N2C=NC3=C2N=CN=C3N)[C@H](O)[C@@H]1OP(=O)([O-])[O-])[C@@H](O)C(=O)NCCC(=O)NCCSC(=O)C1C(=O)CCCC1O.[H]O[H]>>CC(C)(COP(=O)([O-])OP(=O)([O-])OC[C@H]1O[C@@H](N2C=NC3=C2N=CN=C3N)[C@H](O)[C@@H]1OP(=O)([O-])[O-])[C@@H](O)C(=O)NCCC(=O)NCCSC(=O)CC(O)CCCC(=O)[O-].[H+]
Status: approved, chemically balanced.

Literature: PMID:18312395, PMID:10406950

These participants make up RHEA:40067: 2-hydroxy-6-oxocyclohexane-1-carbonyl-CoA + H2O = 3-hydroxy-6-carboxyhexanoyl-CoA + H(+)
Cross-references: KEGG R05594; MetaCyc RXN-15013
Comment: RHEA:40067 part of RHEA:39651
